Negative regulation of (transcription by R-smad:smad4) in TGF beta super family signaling pathway ( TGF-beta_super_family_signaling_pathway(canonical) )

Organism: Homo sapiens
Source: INOH (Pathway Commons 12) MI0031931

PMID: 11752591

Steps:

Step 1. Binding
Reaction: R-Smad:Smad4 {form 1} [nucleus] + Gene {form 2} [chromatin] + deacetylase [nucleus] + Corepressor [nucleus] -> R-smad:smad4 complex:Corepressor:Deacetylase: responsive element [nucleus]
Where:
  R-Smad:Smad4 {form 1} = complex of Smad4, R-smad_pS {phosphorylated}
  Smad4: any of SMAD4
  R-smad_pS: family of Homo sapiens SMAD9, SMAD5, SMAD3, SMAD1, SMAD2; Drosophila melanogaster Mad
  Gene {form 2} = complex of responsive element (DNA), cording region (IMR_0100839) (DNA)
  responsive element (DNA): any of IGS_0000021, IGS_0000019, IGS_0000018
  deacetylase: any of HDAC2, HDAC7, HDAC5, HDAC9, HDAC3, HDAC1, HDAC6, HDAC4, HDAC8
  Corepressor: any of TLE4, TLE3, TLE2, TLE1, SKIL, SKI
  R-smad:smad4 complex:Corepressor:Deacetylase: responsive element = complex of Corepressor, Gene {form 2}, R-Smad:Smad4 {form 1}, deacetylase
PMID: 11752591
Follows, from another pathway: TGF-beta_super_family_signaling_pathway(canonical) ( TGF-beta_super_family_signaling_pathway(canonical) )

Members (25): HDAC1, HDAC2, HDAC3, HDAC4, HDAC5, HDAC6, HDAC7, HDAC8, HDAC9, IGS_0000018, IGS_0000019, IGS_0000021, IMR_0100839, SKI, SKIL, SMAD1, SMAD2, SMAD3, SMAD4, SMAD5, SMAD9, TLE1, TLE2, TLE3, TLE4
Drosophila melanogaster genes: Mad